# MAPK4
Type: protein
Organism: Homo sapiens
Identifier: P31152
Protein name: Mitogen-activated protein kinase 4

Curated causal relations that act on it:
MAPKAPK5 (MAP kinase-activated protein kinase 5) up-regulates MAPK4 by phosphorylation at Ser186 (YSHKGYLsEGLVTKW).
  Evidence (PMID 1319925; Homo sapiens): This is due to mk5-dependent phosphorylation and only this retarded erk4 species is both phosphorylated on ser(186) and co-immunoprecipitates with wild-type mk5. We conclude that binding between erk4 and mk5 facilitates phosphorylation of ser(186) and stabilization of the erk4-mk5 complex.

DUSP2 (Dual specificity protein phosphatase 2) down-regulates the activity of MAPK4 by dephosphorylation.
  Evidence (PMID 28252035; Homo sapiens): DUSP2 can dephosphorylate both ERK3 and ERK4 when expressed in mammalian cells. Finally, we demonstrate that DUSP2 inhibits ERK3 and ERK4 mediated activation of MK5.